# Ptprc
Organism: Mus musculus
Protein name: Receptor-type tyrosine-protein phosphatase C

Receptors in cell-cell communication lists:
1. Cd22 (B-cell receptor CD22): listed by Baccin 2020, CellChatDB v2, ConnectomeDB2025, NicheNet v1, OmniPath ligrecextra; CD45 signalling; cell-cell contact; membrane ligand; curators' verdict: correct; PMID 12115612, 7537381, 15240561, 10648410, 16408005
2. Mrc1 (Macrophage mannose receptor 1): listed by CellChatDB v2, ConnectomeDB2025, OmniPath ligrecextra; CD45 signalling; cell-cell contact; PMID 27601670, 10575006
3. Cd2 (T-cell surface antigen CD2): listed by NicheNet v1; predicted
4. Cd28 (T-cell-specific surface glycoprotein CD28): listed by NicheNet v1; predicted
5. Cd4 (T-cell surface glycoprotein CD4): listed by NicheNet v1; predicted
6. Cd44 (CD44 antigen): listed by NicheNet v1; predicted
7. Cd8a (T-cell surface glycoprotein CD8 alpha chain): listed by NicheNet v1; predicted
8. Cdh2 (Cadherin-2): listed by NicheNet v1; predicted
9. Cxcr4 (C-X-C chemokine receptor type 4): listed by NicheNet v1; predicted
10. Egfr (Epidermal growth factor receptor): listed by NicheNet v1; predicted
11. Epor (Erythropoietin receptor): listed by NicheNet v1; predicted
12. Erbb2 (Receptor tyrosine-protein kinase erbB-2): listed by NicheNet v1; predicted
13. Ghr (Growth hormone receptor): listed by NicheNet v1; predicted
14. Ifnar1 (Interferon alpha/beta receptor 1): listed by NicheNet v1; predicted
15. Insr (Insulin receptor): listed by NicheNet v1; predicted
16. Itgal (Integrin alpha-L): listed by NicheNet v1; predicted
17. Lepr (Leptin receptor): listed by NicheNet v1; predicted
18. Met (Hepatocyte growth factor receptor): listed by NicheNet v1; predicted
19. Ntrk1 (High affinity nerve growth factor receptor): listed by NicheNet v1; predicted
20. Pdgfrb (Platelet-derived growth factor receptor beta): listed by NicheNet v1; predicted
21. Sema4d (Semaphorin-4D): listed by OmniPath ligrecextra; PMID 11254687, 8955171
22. Tek (Angiopoietin-1 receptor): listed by NicheNet v1; predicted
23. Tie1 (Tyrosine-protein kinase receptor Tie-1): listed by NicheNet v1; predicted